Pathway figure: Inhibition of IFNg signaling by MAP
Paper: From mouth to macrophage: mechanisms of innate immune subversion by Mycobacterium avium subsp. paratuberculosis. Ryan J Arsenault, et al. Vet Res. 2014;45(1):54-54. PMC4046017, Figure 4
Possible Homo sapiens genes, matched automatically to the figure's text: TLR2, EEA1, PTPA

Caption: Inhibition of IFNg signaling by MAP. MAP infection inhibits JAK-STAT signaling via increased expression of negative regulators of the IFNγ receptor, SOCS1 and SOCS3, as well as decreased expression of IFNγ receptor chains 1 and 2. These modifications of cellular responsiveness occurred in temporal fashion with early induction of SOCS1 and 3 with subsequent repression of the IFNγ receptor. MAP inhibition of IFNγ responsiveness may be mediated by MAP effector molecule PtpB. PtpB may disrupt the normal IFNγ receptor immune signaling pathway by dephosphorylating a key signaling intermediate, or perhaps the receptor itself.
